FXYD2 (Homo sapiens): relations recorded in HumanCyc
These relations were computed from reaction records, so a cited paper may support only one of the underlying steps.

FXYD2 catalyses a step that follows the step catalysed by HCN1 [PMID 2430951, 2477373, 2559024, 2838329, 8798450, 8918259 and 64 more]; HCN2 [PMID 2430951, 2477373, 2559024, 2838329, 8798450, 8918259 and 64 more]; HCN3 [PMID 2430951, 2477373, 2559024, 2838329, 8798450, 8918259 and 64 more]; HCN4 [PMID 2430951, 2477373, 2559024, 2838329, 8798450, 8918259 and 64 more]; KCNA7 [PMID 2430951, 2477373, 2559024, 2838329, 8798450, 8918259 and 64 more]; KCNAB2 [PMID 2430951, 2477373, 2559024, 2838329, 8798450, 8918259 and 64 more]; KCND1 [PMID 2430951, 2477373, 2559024, 2838329, 8798450, 8918259 and 64 more]; KCNH2 [PMID 2430951, 2477373, 2559024, 2838329, 8798450, 8918259 and 64 more]; KCNH4 [PMID 2430951, 2477373, 2559024, 2838329, 8798450, 8918259 and 64 more]; KCNK10 [PMID 2430951, 2477373, 2559024, 2838329, 8798450, 8918259 and 64 more]; KCNK16 [PMID 2430951, 2477373, 2559024, 2838329, 8798450, 8918259 and 64 more]; KCNK2 [PMID 2430951, 2477373, 2559024, 2838329, 8798450, 8918259 and 64 more]; KCNK6 [PMID 2430951, 2477373, 2559024, 2838329, 8798450, 8918259 and 64 more]; KCNN2 [PMID 2430951, 2477373, 2559024, 2838329, 8798450, 8918259 and 64 more]; KCNN4 [PMID 2430951, 2477373, 2559024, 2838329, 8798450, 8918259 and 64 more]; KCNQ1 [PMID 2430951, 2477373, 2559024, 2838329, 8798450, 8918259 and 64 more]; KCNQ2 [PMID 2430951, 2477373, 2559024, 2838329, 8798450, 8918259 and 64 more]; MFSD4B [PMID 1415574, 2430951, 2477373, 2559024, 2838329, 8798450 and 14 more]; NALCN [PMID 1309946, 1325650, 2430951, 2477373, 2559024, 2838329 and 51 more]; SCLT1; SCN10A [PMID 1309946, 1325650, 2430951, 2477373, 2559024, 2838329 and 51 more]; SCN11A [PMID 1309946, 1325650, 2430951, 2477373, 2559024, 2838329 and 51 more]; SCN1A [PMID 1309946, 1325650, 2430951, 2477373, 2559024, 2838329 and 51 more]; SCN1B [PMID 1309946, 1325650, 2430951, 2477373, 2559024, 2838329 and 51 more]; SCN2A [PMID 1309946, 1325650, 2430951, 2477373, 2559024, 2838329 and 51 more].
FXYD2 catalyses a step that follows the step catalysed by SCN2B [PMID 1309946, 1325650, 2430951, 2477373, 2559024, 2838329 and 51 more]; SCN3A [PMID 1309946, 1325650, 2430951, 2477373, 2559024, 2838329 and 51 more]; SCN3B [PMID 1309946, 1325650, 2430951, 2477373, 2559024, 2838329 and 51 more]; SCN4A [PMID 1309946, 1325650, 2430951, 2477373, 2559024, 2838329 and 51 more]; SCN4B [PMID 1309946, 1325650, 2430951, 2477373, 2559024, 2838329 and 51 more]; SCN5A [PMID 1309946, 1325650, 2430951, 2477373, 2559024, 2838329 and 51 more]; SCN7A [PMID 1309946, 1325650, 2430951, 2477373, 2559024, 2838329 and 51 more]; SCN9A [PMID 1309946, 1325650, 2430951, 2477373, 2559024, 2838329 and 51 more]; SCNN1A [PMID 1309946, 1325650, 2430951, 2477373, 2559024, 2838329 and 51 more]; SCNN1B [PMID 1309946, 1325650, 2430951, 2477373, 2559024, 2838329 and 51 more]; SCNN1D [PMID 1309946, 1325650, 2430951, 2477373, 2559024, 2838329 and 51 more]; SCNN1G [PMID 1309946, 1325650, 2430951, 2477373, 2559024, 2838329 and 51 more]; SLC10A1 [PMID 2430951, 2477373, 2559024, 2838329, 8132774, 8798450 and 11 more]; SLC17A1 [PMID 2078500, 2430951, 2477373, 2559024, 2838329, 8288239 and 19 more]; SLC17A2; SLC17A3; SLC1A1 [PMID 2430951, 2477373, 2559024, 2838329, 7521911, 7791878 and 15 more]; SLC1A2 [PMID 2430951, 2477373, 2559024, 2838329, 7521911, 7791878 and 14 more]; SLC1A3 [PMID 2430951, 2477373, 2559024, 2838329, 7521911, 7791878 and 14 more]; SLC1A4 [PMID 11824937]; SLC1A5 [PMID 8702519]; SLC1A6 [PMID 2430951, 2477373, 2559024, 2838329, 7521911, 7791878 and 14 more]; SLC20A1 [PMID 2078500, 2430951, 2477373, 2559024, 2838329, 8041748 and 21 more]; SLC20A2 [PMID 2078500, 2430951, 2477373, 2559024, 2838329, 8288239 and 21 more]; SLC23A1 [PMID 2430951, 2477373, 2559024, 2838329, 8798450, 8918259 and 11 more].
FXYD2 catalyses a step that follows the step catalysed by SLC23A2 [PMID 2430951, 2477373, 2559024, 2838329, 8798450, 8918259 and 11 more]; SLC24A1 [PMID 2430951, 2477373, 2559024, 2838329, 8798450, 8918259 and 14 more]; SLC28A2 [PMID 2430951, 2477373, 2559024, 2838329, 8798450, 8918259 and 17 more]; SLC34A1 [PMID 2078500, 2430951, 2477373, 2559024, 2838329, 8288239 and 19 more]; SLC34A2 [PMID 2078500, 2430951, 2477373, 2559024, 2838329, 8288239 and 22 more]; SLC34A3 [PMID 2078500, 2430951, 2477373, 2559024, 2838329, 8288239 and 19 more]; SLC38A1 [PMID 2430951, 2477373, 2559024, 2838329, 8798450, 8918259 and 8 more]; SLC38A2 [PMID 2430951, 2477373, 2559024, 2838329, 8798450, 8918259 and 10 more]; SLC38A5 [PMID 2430951, 2477373, 2559024, 2838329, 8798450, 8918259 and 8 more]; SLC44A1; SLC4A10 [PMID 2430951, 2477373, 2559024, 2838329, 8798450, 8918259 and 9 more]; SLC4A11; SLC4A5 [PMID 11788353]; SLC4A8 [PMID 2430951, 2477373, 2559024, 2838329, 8798450, 8918259 and 10 more]; SLC5A1 [PMID 1415574, 2430951, 2477373, 2559024, 2838329, 8563765 and 17 more]; SLC5A10 [PMID 2430951, 2477373, 2559024, 2838329, 8798450, 8918259 and 8 more]; SLC5A11 [PMID 2430951, 2477373, 2559024, 2838329, 8626564, 8798450 and 10 more]; SLC5A2 [PMID 1415574, 2430951, 2477373, 2559024, 2838329, 8798450 and 14 more]; SLC5A3 [PMID 2430951, 2477373, 2559024, 2838329, 7537337, 7789985 and 9 more]; SLC5A4 [PMID 1415574, 2430951, 2477373, 2559024, 2838329, 8798450 and 14 more]; SLC5A5 [PMID 2430951, 2477373, 2559024, 2838329, 8798450, 8806637 and 9 more]; SLC5A7 [PMID 2430951, 2477373, 2559024, 2838329, 8798450, 8918259 and 9 more]; SLC5A9 [PMID 1415574, 2430951, 2477373, 2559024, 2838329, 8798450 and 14 more]; SLC6A1 [PMID 2387399, 2430951, 2477373, 2559024, 2838329, 7874447 and 11 more]; SLC6A11 [PMID 2387399, 2430951, 2477373, 2559024, 2838329, 7874447 and 13 more].
FXYD2 catalyses a step that follows the step catalysed by SLC6A12 [PMID 2430951, 2477373, 2559024, 2838329, 7589472, 7945388 and 11 more]; SLC6A13 [PMID 2387399, 2430951, 2477373, 2559024, 2838329, 7874447 and 11 more]; SLC6A18 [PMID 19478081]; SLC6A2 [PMID 2008212, 2430951, 2477373, 2559024, 2838329, 8798450 and 9 more]; SLC6A3 [PMID 2430951, 2477373, 2559024, 2838329, 8798450, 8918259 and 8 more]; SLC6A4 [PMID 2430951, 2477373, 2559024, 2838329, 7681602, 8798450 and 10 more]; SLC6A5 [PMID 2430951, 2477373, 2559024, 2838329, 8183239, 8798450 and 10 more]; SLC6A6 [PMID 2430951, 2477373, 2559024, 2838329, 8010975, 8798450 and 8 more]; SLC6A7 [PMID 2430951, 2477373, 2559024, 2838329, 7651355, 7945388 and 10 more]; SLC6A8 [PMID 2430951, 2477373, 2559024, 2838329, 7945388, 7953292 and 10 more]; SLC6A9 [PMID 2430951, 2477373, 2559024, 2838329, 8183239, 8798450 and 10 more]; SLC8A3 [PMID 1374913, 2430951, 2477373, 2559024, 2838329, 8021246 and 12 more]; SLC9A1 [PMID 2430951, 2477373, 2536298, 2559024, 2838329, 7631746 and 12 more]; SLC9A2 [PMID 2430951, 2477373, 2536298, 2559024, 2838329, 7631746 and 12 more]; SLC9A3 [PMID 2430951, 2477373, 2536298, 2559024, 2838329, 7631746 and 12 more]; SLC9A4 [PMID 2430951, 2477373, 2536298, 2559024, 2838329, 7631746 and 12 more]; SLC9A5 [PMID 2430951, 2477373, 2536298, 2559024, 2838329, 7631746 and 12 more]; SLC9A6; SLC9A7; SLC9A8; SLC9A9; SLC9C1; SLC9C2 [PMID 2430951, 2477373, 2536298, 2559024, 2838329, 7631746 and 12 more].
FXYD2 catalyses a step that precedes the step catalysed by HCN1 [PMID 2430951, 2477373, 2559024, 2838329, 8798450, 8918259 and 64 more]; HCN2 [PMID 2430951, 2477373, 2559024, 2838329, 8798450, 8918259 and 64 more]; HCN3 [PMID 2430951, 2477373, 2559024, 2838329, 8798450, 8918259 and 64 more]; HCN4 [PMID 2430951, 2477373, 2559024, 2838329, 8798450, 8918259 and 64 more]; KCNA7 [PMID 2430951, 2477373, 2559024, 2838329, 8798450, 8918259 and 64 more]; KCNAB2 [PMID 2430951, 2477373, 2559024, 2838329, 8798450, 8918259 and 64 more]; KCND1 [PMID 2430951, 2477373, 2559024, 2838329, 8798450, 8918259 and 64 more]; KCNH2 [PMID 2430951, 2477373, 2559024, 2838329, 8798450, 8918259 and 64 more]; KCNH4 [PMID 2430951, 2477373, 2559024, 2838329, 8798450, 8918259 and 64 more]; KCNK10 [PMID 2430951, 2477373, 2559024, 2838329, 8798450, 8918259 and 64 more]; KCNK16 [PMID 2430951, 2477373, 2559024, 2838329, 8798450, 8918259 and 64 more]; KCNK2 [PMID 2430951, 2477373, 2559024, 2838329, 8798450, 8918259 and 64 more]; KCNK6 [PMID 2430951, 2477373, 2559024, 2838329, 8798450, 8918259 and 64 more]; KCNN2 [PMID 2430951, 2477373, 2559024, 2838329, 8798450, 8918259 and 64 more]; KCNN4 [PMID 2430951, 2477373, 2559024, 2838329, 8798450, 8918259 and 64 more]; KCNQ1 [PMID 2430951, 2477373, 2559024, 2838329, 8798450, 8918259 and 64 more]; KCNQ2 [PMID 2430951, 2477373, 2559024, 2838329, 8798450, 8918259 and 64 more]; MFSD4B [PMID 1415574, 2430951, 2477373, 2559024, 2838329, 8798450 and 14 more]; NALCN [PMID 1309946, 1325650, 2430951, 2477373, 2559024, 2838329 and 51 more]; SCLT1; SCN10A [PMID 1309946, 1325650, 2430951, 2477373, 2559024, 2838329 and 51 more]; SCN11A [PMID 1309946, 1325650, 2430951, 2477373, 2559024, 2838329 and 51 more]; SCN1A [PMID 1309946, 1325650, 2430951, 2477373, 2559024, 2838329 and 51 more]; SCN1B [PMID 1309946, 1325650, 2430951, 2477373, 2559024, 2838329 and 51 more]; SCN2A [PMID 1309946, 1325650, 2430951, 2477373, 2559024, 2838329 and 51 more].
FXYD2 catalyses a step that precedes the step catalysed by SCN2B [PMID 1309946, 1325650, 2430951, 2477373, 2559024, 2838329 and 51 more]; SCN3A [PMID 1309946, 1325650, 2430951, 2477373, 2559024, 2838329 and 51 more]; SCN3B [PMID 1309946, 1325650, 2430951, 2477373, 2559024, 2838329 and 51 more]; SCN4A [PMID 1309946, 1325650, 2430951, 2477373, 2559024, 2838329 and 51 more]; SCN4B [PMID 1309946, 1325650, 2430951, 2477373, 2559024, 2838329 and 51 more]; SCN5A [PMID 1309946, 1325650, 2430951, 2477373, 2559024, 2838329 and 51 more]; SCN7A [PMID 1309946, 1325650, 2430951, 2477373, 2559024, 2838329 and 51 more]; SCN9A [PMID 1309946, 1325650, 2430951, 2477373, 2559024, 2838329 and 51 more]; SCNN1A [PMID 1309946, 1325650, 2430951, 2477373, 2559024, 2838329 and 51 more]; SCNN1B [PMID 1309946, 1325650, 2430951, 2477373, 2559024, 2838329 and 51 more]; SCNN1D [PMID 1309946, 1325650, 2430951, 2477373, 2559024, 2838329 and 51 more]; SCNN1G [PMID 1309946, 1325650, 2430951, 2477373, 2559024, 2838329 and 51 more]; SLC10A1 [PMID 2430951, 2477373, 2559024, 2838329, 8132774, 8798450 and 11 more]; SLC17A1 [PMID 2078500, 2430951, 2477373, 2559024, 2838329, 8288239 and 19 more]; SLC17A2; SLC17A3; SLC1A1 [PMID 2430951, 2477373, 2559024, 2838329, 7521911, 7791878 and 18 more]; SLC1A2 [PMID 2430951, 2477373, 2559024, 2838329, 7521911, 7791878 and 14 more]; SLC1A3 [PMID 2430951, 2477373, 2559024, 2838329, 7521911, 7791878 and 15 more]; SLC1A4 [PMID 11824937]; SLC1A5 [PMID 8702519]; SLC1A6 [PMID 2430951, 2477373, 2559024, 2838329, 7521911, 7791878 and 14 more]; SLC20A1 [PMID 2078500, 2430951, 2477373, 2559024, 2838329, 8041748 and 21 more]; SLC20A2 [PMID 2078500, 2430951, 2477373, 2559024, 2838329, 8288239 and 23 more]; SLC23A1 [PMID 2430951, 2477373, 2559024, 2838329, 8798450, 8918259 and 11 more].
FXYD2 catalyses a step that precedes the step catalysed by SLC23A2 [PMID 2430951, 2477373, 2559024, 2838329, 8798450, 8918259 and 11 more]; SLC24A1 [PMID 2430951, 2477373, 2559024, 2838329, 8798450, 8918259 and 14 more]; SLC28A2 [PMID 2430951, 2477373, 2559024, 2838329, 8798450, 8918259 and 17 more]; SLC34A1 [PMID 2078500, 2430951, 2477373, 2559024, 2838329, 8288239 and 19 more]; SLC34A2 [PMID 2078500, 2430951, 2477373, 2559024, 2838329, 8288239 and 25 more]; SLC34A3 [PMID 2078500, 2430951, 2477373, 2559024, 2838329, 8288239 and 21 more]; SLC38A1 [PMID 2430951, 2477373, 2559024, 2838329, 8798450, 8918259 and 8 more]; SLC38A2 [PMID 2430951, 2477373, 2559024, 2838329, 8798450, 8918259 and 10 more]; SLC38A5 [PMID 2430951, 2477373, 2559024, 2838329, 8798450, 8918259 and 8 more]; SLC44A1; SLC4A10 [PMID 2430951, 2477373, 2559024, 2838329, 8798450, 8918259 and 9 more]; SLC4A11; SLC4A5 [PMID 11788353]; SLC4A8 [PMID 2430951, 2477373, 2559024, 2838329, 8798450, 8918259 and 10 more]; SLC5A1 [PMID 1415574, 2430951, 2477373, 2559024, 2838329, 8195156 and 19 more]; SLC5A10 [PMID 2430951, 2477373, 2559024, 2838329, 8798450, 8918259 and 8 more]; SLC5A11 [PMID 2430951, 2477373, 2559024, 2838329, 8626564, 8798450 and 10 more]; SLC5A2 [PMID 1415574, 2430951, 2477373, 2559024, 2838329, 8798450 and 16 more]; SLC5A3 [PMID 2430951, 2477373, 2559024, 2838329, 7537337, 7789985 and 9 more]; SLC5A4 [PMID 1415574, 2430951, 2477373, 2559024, 2838329, 8798450 and 14 more]; SLC5A5 [PMID 2430951, 2477373, 2559024, 2838329, 8798450, 8806637 and 12 more]; SLC5A7 [PMID 2430951, 2477373, 2559024, 2838329, 8798450, 8918259 and 10 more]; SLC5A9 [PMID 1415574, 2430951, 2477373, 2559024, 2838329, 8798450 and 14 more]; SLC6A1 [PMID 2387399, 2430951, 2477373, 2559024, 2838329, 7874447 and 11 more]; SLC6A11 [PMID 2387399, 2430951, 2477373, 2559024, 2838329, 7874447 and 13 more].
FXYD2 catalyses a step that precedes the step catalysed by SLC6A12 [PMID 2430951, 2477373, 2559024, 2838329, 7589472, 7945388 and 11 more]; SLC6A13 [PMID 2387399, 2430951, 2477373, 2559024, 2838329, 7874447 and 11 more]; SLC6A18 [PMID 19478081]; SLC6A2 [PMID 2008212, 2430951, 2477373, 2559024, 2838329, 8798450 and 10 more]; SLC6A3 [PMID 2430951, 2477373, 2559024, 2838329, 8798450, 8918259 and 10 more]; SLC6A4 [PMID 2430951, 2477373, 2559024, 2838329, 7681602, 8798450 and 10 more]; SLC6A5 [PMID 2430951, 2477373, 2559024, 2838329, 8183239, 8798450 and 11 more]; SLC6A6 [PMID 2430951, 2477373, 2559024, 2838329, 8010975, 8798450 and 8 more]; SLC6A7 [PMID 2430951, 2477373, 2559024, 2838329, 7651355, 7945388 and 10 more]; SLC6A8 [PMID 2430951, 2477373, 2559024, 2838329, 7945388, 7953292 and 10 more]; SLC6A9 [PMID 2430951, 2477373, 2559024, 2838329, 8183239, 8798450 and 10 more]; SLC8A3 [PMID 1374913, 2430951, 2477373, 2559024, 2838329, 8021246 and 12 more]; SLC9A1 [PMID 2430951, 2477373, 2536298, 2559024, 2838329, 7631746 and 12 more]; SLC9A2 [PMID 2430951, 2477373, 2536298, 2559024, 2838329, 7631746 and 12 more]; SLC9A3 [PMID 2430951, 2477373, 2536298, 2559024, 2838329, 7631746 and 12 more]; SLC9A4 [PMID 2430951, 2477373, 2536298, 2559024, 2838329, 7631746 and 12 more]; SLC9A5 [PMID 2430951, 2477373, 2536298, 2559024, 2838329, 7631746 and 12 more]; SLC9A6; SLC9A7; SLC9A8; SLC9A9; SLC9C1 [PMID 2430951, 2477373, 2559024, 2838329, 8798450, 8918259 and 8 more]; SLC9C2 [PMID 2430951, 2477373, 2536298, 2559024, 2838329, 7631746 and 12 more].
FXYD2 controls transport of the chemical potassium(1+) [PMID 2430951, 2477373, 2559024, 2838329, 8798450, 8918259 and 7 more]; sodium(1+) [PMID 2430951, 2477373, 2559024, 2838329, 8798450, 8918259 and 7 more].